Mechanisms of ferroptosis
Ferroptosis: The dawn of reversing drug resistance in digestive cancers. Wenjie Chen, et al. Genes Dis. 2026 Mar;13(2). PMC12719741, F1

The mechanisms of ferroptosis. ①GPX4-regulated pathway: GSH is essential for GPX4 to perform its normal physiological function. The inhibition of GSH synthesis through the inhibition or reduction of cysteine can also indirectly inhibit GPX4. This occurs by depriving cells of cysteine and inhibiting the xCT system, two pathways that ultimately lead to cell membrane damage and ferroptosis due to PLOOH accumulation caused by GPX4 inactivation. ②Iron metabolism pathway: Intracellular LIP is enhanced by the overexpression of the IκBα inhibitor BAY 11–7085 and nuclear receptor coactivator 4, which promotes ferritin disintegration. This, in turn, generates PLOOH and free radicals via the Fenton reaction. Ultimately, ferroptosis is the result of lipid peroxidation, which is induced by the production of ROS. ③Lipid peroxidation: Catalyzed by ACSL4, PUFA forms PUFA-CoA with CoA and generates PL via LPCAT, which produces large amounts of PLOOH in response to LOX and cytochrome P450 oxidoreductase (POR) and ultimately induces ferroptosis

Automatic matches of the figure's words to Homo sapiens gene names (unchecked): ACSL4, LOX, POR, GPX4, NCOA4
